GeneMANIA Network Analysis
Identification of key modules and hub genes for sepsis-induced myopathy using weighted gene co-expression network analysis. Siming Lin, et al. Front Genet. 2025;16(NA). PMC12336033, F7

GeneMANIA Network Analysis. Network diagram generated using GeneMANIA showing the functional interactions and pathways associated with the hub genes Cxcl10, Il6, and Stat1

Candidate Homo sapiens genes, from OCR of the figure and alias matching: PSMB9, IFIT3, PTPN2, IFIT2, CXCR3, CXCL10, XCL1, STAT1, CCL5, GBP7, GBP3, ATF3, APC, IFNGR2
Candidate Mus musculus genes, from OCR of the figure and alias matching: Psmb9, Irgm2, Ifit3, Ptpn2, Ifit2, Cxcr3, Cxcl10, Xcl1, Stat1, Igtp, Ifi47, Ccl5, Gbp7, Gbp3, Atf3, Apc, Ifngr2
